Ligand: MNI-135
Type: synthetic organic

Targets:
1. mGlu2 receptor [Grm2] (allosteric modulator, negative; pIC50 7.5-7.7; rat; PMID 17416742)
2. mGlu2 receptor [GRM2] (allosteric modulator, negative; pIC50 6.9-8.0; human; PMID 17416742)
3. mGlu3 receptor [Grm3] (allosteric modulator, negative; pEC50 7.5; rat; PMID 17416742)